# DUSP22
Organism: Homo sapiens
Modification: phosphorylation
Protein name: Dual specificity protein phosphatase 22

Substrates and sites (the sources may list a subunit or partner of the modifying enzyme):
- ESR1: Ser118 [SIGNOR; PMID 17384676]